KCNN2: innate immunity interactions
Curated in InnateDB. Organism: Homo sapiens.

Phosphorylation of KCNN2 by SRPK2 (phosphorylation reaction; SRPK2 as enzyme, KCNN2 as enzyme target). protein kinase assay, PMID 23602568
Phosphorylation of KCNN2 by SRPK1 (phosphorylation reaction; SRPK1 as enzyme, KCNN2 as enzyme target). protein kinase assay, PMID 23602568